OptFlux repository model iTO977: Starch and sucrose metabolism
Organism: Saccharomyces cerevisiae S288C
2 reactions and 12 genes.

- UDP-glucose_C15H24N2O17P2 => 1,3-beta-D-glucan + UDP_C9H14N2O12P2 in the cytoplasm. 1,3-beta-D-glucan-UDP glucosyltransferase (EC 2.4.1.34), encoded by ((((((GSC2 [YGR032W] or FKS1 [YLR342W]) or GAS2 [YLR343W]) or GAS3 [YMR215W]) or FKS3 [YMR306W]) or GAS1 [YMR307W]) or GAS5 [YOL030W]) or GAS4 [YOL132W].
- 1,3-beta-D-glucan => alpha-D-glucose_C6H12O6 in the cytoplasm. Glucan 1,3-beta-glucosidase (EC 3.2.1.58), encoded by ((EXG2 [YDR261C] or BGL2 [YGR282C]) or EXG1 [YLR300W]) or SPR1 [YOR190W].